Pathway figure: Damage-Associated Molecular Patterns (DAMPs) in Retinal Disorders
Paper: Damage-Associated Molecular Patterns (DAMPs) in Retinal Disorders. Binapani Mahaling, et al. Int J Mol Sci. 2022 Mar;23(5):2591. PMC8910759, F1

Caption: Overview of the DAMPs activating the RAGE pathway. The receptor for advanced glycation end-products (RAGE) is a multi-ligand protein that integrates the immunoglobulin superfamily of receptors. RAGE recognizes a variety of DAMPs including S100, high mobility group box 1 protein (HMGB1), Amyloid beta (Aβ), and transcription factor A mitochondrial (TFAM). RAGE activation leads to downstream NFκB signaling and transcription of inflammatory factors.
